microRNA: hsa-miR-6763-3p
Species: Homo sapiens
Database: miRTarBase
Content: experimentally tested microRNA to target interactions; genes are those of the organism named

Weak evidence from HITS-CLIP, PMID 19536157 (3):
- TMEM151A (transmembrane protein 151A)
- IGF2 (insulin like growth factor 2)
- SNN (stannin)

Weak evidence from HITS-CLIP, PMID 23313552 (1):
C14orf119

Weak evidence from HITS-CLIP, PMID 23824327 (7):
ARHGAP35 FADS1 LSAMP NKX2-3 PTPRE SPTY2D1 SYT7

Weak evidence from HITS-CLIP, PMID 27418678 (1):
COPS7B

Weak evidence from PAR-CLIP, PMID 20371350 (6):
- CCDC47 (coiled-coil domain containing 47)
- FRMPD4 (FERM and PDZ domain containing 4)
- LSM3 (LSM3 homolog, U6 small nuclear RNA and mRNA degradation associated)
- NARS1 (asparaginyl-tRNA synthetase 1)
- SMCR8 (SMCR8-C9orf72 complex subunit)
- SUPT16H (SPT16 homolog, facilitates chromatin remodeling subunit)

Weak evidence from PAR-CLIP, PMID 22012620 (2):
APOBEC3D, RPS11

Weak evidence from PAR-CLIP, PMID 23446348 (1):
- PPP3R1 (protein phosphatase 3 regulatory subunit B, alpha)

Weak evidence from PAR-CLIP, PMID 23592263 (3):
- C3orf36 (chromosome 3 putative open reading frame 36)
- CPNE5 (copine 5)
- CYP2B6 (cytochrome P450 family 2 subfamily B member 6)

Weak evidence from PAR-CLIP, PMID 24398324 (3):
- EPAS1 (endothelial PAS domain protein 1)
- TMEM127 (transmembrane protein 127)
- VAV3 (vav guanine nucleotide exchange factor 3)

Weak evidence from PAR-CLIP, PMID 27292025 (1):
DFFA
